Organism: Homo sapiens

Receptors in cell-cell communication lists:
FPR3 (N-formyl peptide receptor 3): listed by Pavlicev 2017

Ligand: RNR2